fas (ZFIN:ZDB-GENE-061019-2)
Organism: Danio rerio
Type: Gene Ontology causal activity model

Annotated activities:
- fas acts causally upstream of or within positive regulation of apoptotic process [direct assay: PMID 16888647]
- fas acts causally upstream of or within notochord development [mutant phenotype: PMID 25071022]